Organism: Escherichia coli K-12 MG1655
Source: EcoCyc 27.1

Reaction steps:
1. 5-phospho-α-D-ribose 1-diphosphate + L-glutamine + H2O => 5-phospho-β-D-ribosylamine + diphosphate + L-glutamate (EC 2.4.2.14)
   enzyme: amidophosphoribosyltransferase, encoded by purF (b2312); cofactors: Mg2+; activated by GTP, GDP; inhibited by p-mercuribenzoate, 6-diazo-5-oxonorleucine, GMP (allosteric), ppGpp (competitive), feruloyl amide (competitive), GDP, AMP (competitive), IMP, iodoacetamide, L-2-amino-4-oxo-5-chloropentanoate, GMP (competitive), ppApp, ADP, XMP, AMP (allosteric); Km ammonia 8800 µM, 5-phospho-α-D-ribose 1-diphosphate 53 µM, L-glutamine 2100 µM, 5-phospho-α-D-ribose 1-diphosphate 67 µM, L-glutamine 1700 µM; evidence: experimental, PMID 372191, 7037784, 7683680, 8120039, 7532005, 7542237, 8663035, 10593947, 10713115, 26070680, 31695193, 30559427. Note: This reaction is composed of two half-reactions involving the hydrolysis of glutamine to produce glutamate and ammonia, and the amination of 5-phospho-α-D-ribose 1-diphosphate (PRPP) to produce 5-phospho-β-D-ribosyl-amine (PRA) and diphosphate.  The glutamine and ammonia-dependent activities are subject to end-product inhibiton by AMP and GMP. Inhibition was competitive with respect to PRPP, but only GMP showed cooperativity for PRPP binding. GMP was more effective as an inhibitor than AMP. When used in combination, AMP and GMP acted synergystically. The glutamine-dependent activity was oxygen-sensitive and was also inactivated by p-mercuribenzoate and iodoacetamide [PMID 372191].  The glutamine-dependent activity showed pH optima of 6.6-7.7 in phosphate buffer and 7.8-8.6 in Tris buffer. The pH optimum of 8.5 for the ammonia-dependent activity indicated that ammonia, rather than ammonium, is the substrate for PRA synthesis [PMID 372191].
2. ATP + 5-phospho-β-D-ribosylamine + glycine => H+ + ADP + phosphate + N1-(5-phospho-β-D-ribosyl)glycinamide (EC 6.3.4.13)
   enzyme: phosphoribosylamine—glycine ligase, encoded by purD (b4005); inhibited by 5-phospho-β-D-ribosylamine (competitive), β-alanine (competitive), AMP-PCP (competitive); Km ADP 6.4 µM, phosphate 0.54 µM, N1-(5-phospho-β-D-ribosyl)glycinamide 30 µM, glycine 270 µM, 5-phospho-β-D-ribosylamine 70 µM, ATP 170 µM; evidence: experimental, PMID 2182115. Note: Enzyme activity was determined using coupled assays. In the forward direction pyruvate kinase and lactate dehydrogenase were used, and in the reverse direction hexokinase and glucose-6-phosphate dehydrogenase were used in the coupled assays. The enzyme was highly specific for glycine [PMID 2182115].  The Km values shown for ATP and ADP are for MgATP and MgADP, respectively [PMID 2182115].
3. N1-(5-phospho-β-D-ribosyl)glycinamide + formate + ATP => H+ + phosphate + N2-formyl-N1-(5-phospho-β-D-ribosyl)glycinamide + ADP (EC 6.3.1.21)
   enzyme: phosphoribosylglycinamide formyltransferase 2, encoded by purT (b1849); cofactors: Co2+, Mn2+, Mg2+; Km formate 319 µM, N1-(5-phospho-β-D-ribosyl)glycinamide 10.1 µM; evidence: experimental, PMID 8117714. Note: The enzyme was specific for the β-isomer of 5-phospho-ribosyl-glycineamide. It was also specific for formate and ATP as formyl donor, and NTP, respectively. The kinetic parameters shown here were determined at pH 8.0 [PMID 8117714].  An equilibrium constant for the forward reaction of 2.0 +/- 0.35 x 10^6 at 25°C suggested low reversibility [PMID 8117714].  Co2+ and Mn2+ could substitute for Mg2+ [PMID 8117714].
4. ATP + N2-formyl-N1-(5-phospho-β-D-ribosyl)glycinamide + L-glutamine + H2O => H+ + ADP + phosphate + 2-(formamido)-N1-(5-phospho-β-D-ribosyl)acetamidine + L-glutamate (EC 6.3.5.3)
   enzyme: phosphoribosylformylglycinamide synthetase, encoded by purL (b2557); cofactors: Mg2+; evidence: experimental, PMID 2659070. Note: The enzyme can utilize ammonia in place of glutamine as nitrogen donor, similar to other amidotransferases. However the Km for ammonium chloride was 1.0 M at pH 8.0 and the Vmax was 2% of the Vmax for the glutamine reaction [PMID 2659070].  Glutamate was found to be a competitive inhibitor with respect to glutamine, and noncompetitive with 5'-phosphoribosyl-N-formylglycineamide (FGAR) and MgATP [PMID 2659070].
5. ATP + 2-(formamido)-N1-(5-phospho-β-D-ribosyl)acetamidine => H+ + ADP + phosphate + 5-amino-1-(5-phospho-β-D-ribosyl)imidazole (EC 6.3.3.1)
   enzyme: phosphoribosylformylglycinamide cyclo-ligase, encoded by purM (b2499); cofactors: K+, Mg2+; inhibited by 5-amino-1-(5-phospho-β-D-ribosyl)imidazole, phosphate, ADP (competitive), ADP; Km ATP 73 µM, ATP 65 µM, 2-(formamido)-N1-(5-phospho-β-D-ribosyl)acetamidine 27 µM; evidence: experimental, PMID 3530323. Note: The Km for ATP shown here is for MgATP [PMID 3530323].
6. 5-amino-1-(5-phospho-β-D-ribosyl)imidazole + ATP + hydrogen carbonate => 2 H+ + N5-carboxyaminoimidazole ribonucleotide + ADP + phosphate (EC 6.3.4.18)
   enzyme: 5-(carboxyamino)imidazole ribonucleotide synthase, encoded by purK (b0522); Km 5-amino-1-(5-phospho-β-D-ribosyl)imidazole 66 µM, ATP 48 µM; kcat ATP 5.9 /s; evidence: experimental, PMID 8117684. Note: PurK catalyzed production of N5-carboxyaminoimidazole ribonucleotide, ADP, and phosphate from 5-amino-1-(5-phospho-D-ribosyl)imidazole, bicarbonate and ATP was monitored using a pyruvate kinase/lactate dehydrogenase coupled assay in which NADH consumption was followed spectrophotometrically [PMID 8117684].
7. N5-carboxyaminoimidazole ribonucleotide => 5-amino-1-(5-phospho-D-ribosyl)imidazole-4-carboxylate (EC 5.4.99.18)
   enzyme: N5-carboxyaminoimidazole ribonucleotide mutase, encoded by purE (b0523); inhibited by 4-nitro-5-aminoimidazole ribonucleotide; Km 5-amino-1-(5-phospho-D-ribosyl)imidazole-4-carboxylate 22.6 µM; kcat 5-amino-1-(5-phospho-D-ribosyl)imidazole-4-carboxylate 15.6 /s, N5-carboxyaminoimidazole ribonucleotide 15.5 /s; evidence: experimental, PMID 8117684, 10074353. Note: The reverse reaction converting AIR to N5-CAIR has been studied in vitro. The physiological substrate N5-CAIR is an unstable intermediate produced by PurK [PMID 8117684, 10074353].
8. ATP + 5-amino-1-(5-phospho-D-ribosyl)imidazole-4-carboxylate + L-aspartate => H+ + ADP + phosphate + 5'-phosphoribosyl-4-(N-succinocarboxamide)-5-aminoimidazole (EC 6.3.2.6)
   enzyme: phosphoribosylaminoimidazole-succinocarboxamide synthase, encoded by purC (b2476); inhibited by maleate (competitive), IMP (competitive); Km 5-amino-1-(5-phospho-D-ribosyl)imidazole-4-carboxylate 36 µM, L-aspartate 1300 µM, ATP 40 µM; evidence: experimental, PMID 1534690. Note: For native PurC either a coupled assay utilizing pyruvate kinase/lactate dehydrogenase with monitoring the change in absorbance at 340 nm was used, or an assay utilizing radiolabeled aspartate was used. The Km value for ATP is for Mg-ATP [PMID 1534690].  For the recombinant, hexahistidine-tagged enzyme, IMP was a competitive inhibitor with respect to 5-amino-1-(5-phospho-D-ribosyl)imidazole-4-carboxylate (CAIR), and maleate was a competitive inhibitor with respect to aspartate [PMID 15641804].
9. 5'-phosphoribosyl-4-(N-succinocarboxamide)-5-aminoimidazole => fumarate + 5-amino-1-(5-phospho-D-ribosyl)imidazole-4-carboxamide (EC 4.3.2.2)
   enzyme: 5'-phosphoribosyl-4-(N-succinocarboxamide)-5-aminoimidazole lyase, encoded by purB (b1131); evidence: author statement, computational, PMID 17531264, 15182182. Note: 5'-phosphoribosyl-4-(N-succinocarboxamide)-5-aminoimidazole lyase activity has been demonstrated for the PurB homolog in Bacillus subtilis [PMID 15182182].
10. an N10-formyl-tetrahydrofolate + 5-amino-1-(5-phospho-D-ribosyl)imidazole-4-carboxamide <=> a tetrahydrofolate-glutamate + 5-formamido-1-(5-phospho-D-ribosyl)-imidazole-4-carboxamide (EC 2.1.2.3)
   enzyme: AICAR transformylase, encoded by purH (b4006); evidence: experimental, PMID 2687276. Note: Plasmids carrying an ORF encoding AICAR transformylase complemented E. coli mutant cells defective in this activity, as well as Salmonella enterica subsp. enterica serovar Typhimurium cells lacking IMP cyclohydrolase activity [PMID 2687276].
11. 5-formamido-1-(5-phospho-D-ribosyl)-imidazole-4-carboxamide <=> IMP + H2O (EC 3.5.4.10)
   enzyme: IMP cyclohydrolase, encoded by purH (b4006); evidence: experimental, PMID 2687276. Note: Plasmids carrying an ORF encoding AICAR transformylase complemented E. coli mutant cells defective in this activity, as well as Salmonella enterica subsp. enterica serovar Typhimurium cells lacking IMP cyclohydrolase activity [PMID 2687276].
12. L-aspartate + IMP + GTP => 2 H+ + adenylo-succinate + phosphate + GDP (EC 6.3.4.4)
   enzyme: adenylosuccinate synthetase, encoded by purA (b4177); cofactors: Mg2+; inhibited by Zn2+, ppGpp (competitive), ppGp (competitive); Km GTP 11 µM, GTP 22 µM, GTP 26 µM, GTP 38 µM, GTP 53.5 µM, GTP 190 µM, IMP 20 µM, IMP 21 µM, IMP 24 µM, IMP 27.8 µM, IMP 28 µM, IMP 47 µM, IMP 54 µM, IMP 59.6 µM, IMP 66 µM, IMP 70 µM, L-aspartate 10 µM, L-aspartate 230 µM, L-aspartate 191 µM, IMP 24.3 µM, GTP 22.1 µM; kcat GTP 0.096 /s, GTP 0.96 /s, GTP 1.4 /s, GTP 1.59 /s, GTP 2.94 /s, IMP 1 /s; evidence: experimental, PMID 6117328, 3038024, 2108156, 2061308, 1733940, 8179335, 7929056, 7768911, 7797548, 9202000, 16981730. Note: Early kinetic and enzyme inhibition studies were done with enzyme purified from E. coli B, e.g. [PMID 14002128, 4896485, 372184]. Nuclotides such as GDP, GMP, AMP, and dGMP act as competitive inhibitors with respect to GTP, but non-competitive inhibition with IMP and aspartate. In contrast, adenylosuccinate was a competitive inhibitor with respect to IMP.  Inhibition by ppGpp and ppGp is noncompetitive with respect to GTP and competitive with respect to IMP [PMID 6117328].
13. adenylo-succinate => fumarate + AMP (EC 4.3.2.2)
   enzyme: adenylosuccinate lyase, encoded by purB (b1131); Km adenylo-succinate 3.7 µM; evidence: experimental, PMID 8969519
14. AMP + ATP <=> 2 ADP (EC 2.7.4.3)
   enzyme: adenylate kinase, encoded by adk (b0474); cofactors: Mg2+; activated by Mg2+; inhibited by PTSH-PHOSPHORYLATED (allosteric), 5',5'''-diadenosine pentaphosphate, Bz2ATP (competitive); Km AMP 46.8 µM, ATP 63 µM, AMP 38 µM, ATP 46 µM, ADP 92 µM; kcat ATP 360 /s; evidence: experimental, PMID 6259132, 6311616, 6313692, 6086608, 3016722, 3027060, 2844237, 2542263, 2223775, 2223776, 1748642, 8955362, 19029291, 22963267, 28634232, 28715177, 31097595. Note: The enzyme was first purified from E. coli B [PMID 4570468, 231655, 6277367].   AMP was thought to competitively inhibit adenylate kinase activity [PMID 8955362], but later experiments showed that the effect was due to activation by Mg2+, which is required to bind before AMP [PMID 19029291].
15. ADP + a reduced thioredoxin => dADP + an oxidized thioredoxin + H2O (EC 1.17.4.1)
   enzyme: ADP reductase, encoded by nrdB (b2235) + nrdA (b2234); evidence: experimental, PMID 357894. Note: Glutaredoxin may substitute for thioredoxin in the reaction.  The reduction of ADP by purified enzyme from Escherichia coli strain KK546 has been shown using a coupled spectrophotometric assay in which the oxidation of NADPH was measured [PMID 357894].
16. ADP + a reduced NrdH glutaredoxin-like protein => dADP + an oxidized NrdH glutaredoxin-like protein + H2O (EC 1.17.4.1)
   enzyme: 2'-deoxyadenosine 5'-diphosphate:oxidized NrdH glutaredoxin-like protein oxidoreductase, encoded by nrdF (b2676) + nrdE (b2675); evidence: computational, experimental, PMID 7809142, 16771665
17. dADP + ATP => dATP + ADP (EC 2.7.4.6)
   enzyme: dADP kinase, encoded by ndk (b2518); evidence: computational, PMID 4364654. Note: This reaction was demonstrated using enzyme purified from Salmonella enterica serovar Typhimurium (Salmonella typhimurium) [PMID 4364654].
   follows step 15
18. formate + ATP + H+ => CO2 + dATP + H2O (EC 1.1.98.6)
   enzyme: ATP reductase, encoded by nrdD (b4238); activated by dGTP; inhibited by dATP, dTTP; Km ATP 4000 µM; evidence: experimental, PMID 7929317
19. H2O + NAD+ + IMP <=> H+ + NADH + XMP (EC 1.1.1.205)
   enzyme: inosine 5'-monophosphate dehydrogenase, encoded by guaB (b2508); activated by Rb+, ammonium, K+, Cs+; inhibited by ppGpp (competitive), GMP (competitive), 4-hydroxybenzaldehyde (uncompetitive), ribavirin-5'-monophosphate, ATP, XMP (competitive), 3-deaza-GMP, nitric oxide; Km IMP 21 µM, NAD+ 210 µM, IMP 61 µM, NAD+ 2000 µM, IMP 14 µM, IMP 11.1 µM, NAD+ 330 µM; kcat IMP 0.97 /s, IMP 13 /s; evidence: experimental, PMID 1103737, 2866193, 44191, 4901353, 4938039, 4309153, 4354743, 6108211, 6112982, 6117328, 8555204, 9341229, 9718319, 10683258, 10933797, 12213477, 12639549, 31532038, 32133408. Note: IMP dehydrogenase is activated by certain monovalent cations. K+ is the most effective activator, followed by Rb+ and NH4+. Cs+ is the least effective activator. This K+ activation is competitively inhibited by Li+, Na+, Ca2+ and Mg2+. Li+ is a noncompetitive inhibitor with respect to IMP and a competitive inhibitor with respect to NAD. [PMID 10683258]   A variety of purine nucleotides are competitive inhibitors; their Ki vaules were determined in [PMID 4309153]. NAD+ is inhibitory at concentrations above 4 mM [PMID 9341229].  Results in [PMID 1033766] were obtained with enzyme purified from E. coli B.
20. H2O + L-glutamine + XMP + ATP => 2 H+ + L-glutamate + GMP + diphosphate + AMP (EC 6.3.5.2)
   enzyme: xanthosine-5'-phosphate:L-glutamine amido-ligase (AMP-forming), encoded by guaA (b2507); cofactors: Mg2+; inhibited by acivicin, N2-hydroxyguanosine 5'-monophosphate (competitive), psicofuranine (irreversible), 3-bromopyruvate, tris, p-chloromercuribenzoate, diphosphate (competitive), 6-diazo-5-oxonorleucine (irreversible), 5,5'-dithio-bis-2-nitrobenzoate; Km L-glutamine 1600 µM, XMP 53 µM, XMP 14 µM; kcat XMP 23 /s, L-glutamine 7.5 /s, L-glutamine 13.7 /s; evidence: experimental, PMID 9890911, 23841499, 24434004. Note: Early assays of the enzymatic activity (e.g. [PMID 4613384, 189701, 235520, 18463, 164459, 4560421, 3907701]) were performed with enzyme purified from E. coli B 96, a purine-requiring derivative of E. coli B.
21. GMP + ATP <=> GDP + ADP (EC 2.7.4.8)
   enzyme: guanylate kinase, encoded by gmk (b3648); cofactors: Mg2+; activated by ammonium, K+; inhibited by dXMP, IMP, dGTP (competitive), GTP (competitive), guanosine (competitive), AMP, GDP (competitive); evidence: experimental, PMID 8390989. Note: The data from [PMID 5333666] are for E. coli B. Some assays described in this publication utilized dGMP as substrate.  Guanylate kinase from E. coli K-12 showed a positive cooperativity for GDP synthesis, with a sigmoidal response to GMP concentration [PMID 8390989]. However, later work did not show cooperativity toward GMP [PMID 16140325].
22. GDP + ATP => GTP + ADP (EC 2.7.4.6)
   enzyme: GDP kinase, encoded by ndk (b2518); evidence: experimental, PMID 214126
   enzyme: GDP kinase, encoded by adk (b0474); evidence: experimental, PMID 8650159, 23376345
23. GDP + a reduced thioredoxin => dGDP + an oxidized thioredoxin + H2O (EC 1.17.4.1)
   enzyme: GDP reductase, encoded by nrdB (b2235) + nrdA (b2234); evidence: experimental, PMID 357894. Note: Glutaredoxin may substitute for thioredoxin in the reaction.  The reduction of GDP by purified enzyme from Escherichia coli strain KK546 has been shown using a coupled spectrophotometric assay in which the oxidation of NADPH was measured [PMID 357894].
24. GDP + a reduced NrdH glutaredoxin-like protein => dGDP + an oxidized NrdH glutaredoxin-like protein + H2O (EC 1.17.4.1)
   enzyme: 2'-deoxyguanosine 5'-diphosphate:oxidized NrdH glutaredoxin-like protein oxidoreductase, encoded by nrdF (b2676) + nrdE (b2675); evidence: computational, experimental, PMID 7809142, 16771665
25. dGDP + ATP => dGTP + ADP (EC 2.7.4.6)
   enzyme: dGDP kinase, encoded by adk (b0474); evidence: experimental, PMID 8650159
   enzyme: dGDP kinase, encoded by ndk (b2518); evidence: computational, PMID 4364654. Note: This reaction was demonstrated using enzyme purified from Salmonella enterica serovar Typhimurium (Salmonella typhimurium) [PMID 4364654].
   follows step 23
26. formate + GTP + H+ => dGTP + CO2 + H2O (EC 1.1.98.6)
   enzyme: GTP reductase, encoded by nrdD (b4238); activated by dTTP; inhibited by dATP; Km GTP 400 µM; evidence: experimental, PMID 7929317, 7568012

Genes (24): purF, purD, purT, purL, purM, purK, purE, purC, purB, purH, purA, adk, nrdB, nrdA, nrdF, nrdE, ndk, nrdD, guaB, guaA, gmk, trxC, trxA, nrdH

This is the pathway superpathway of purine nucleotides de novo biosynthesis II

Identifier: DENOVOPURINE2-PWY
Pathway class: Purine Nucleotides De Novo Biosynthesis
Part of: superpathway of histidine, purine, and pyrimidine biosynthesis
Sub-pathways: superpathway of adenosine nucleotides de novo biosynthesis II; superpathway of guanosine nucleotides de novo biosynthesis II; inosine-5'-phosphate biosynthesis I; 5-aminoimidazole ribonucleotide biosynthesis II
Linked pathways: 5-amino-1-(5-phospho-β-D-ribosyl)imidazole -> superpathway of thiamine diphosphate biosynthesis I
Evidence: experimental

Summary:
In bacterial systems genetic studies indicate that the majority of de novo purine biosynthetic genes are unlinked but may act as a single unit of regulation controlled by the `purR' repressor protein. In E. coli there are 14 reactions involved in the de novo synthesis of AMP and GMP and these are controlled by 12 known genes. The genes occur mostly as unlinked single units or as small functional operons carrying two or, at the most, three structural genes each. The purR gene encodes a repressor controlling the synthesis of the enzymes or purine biosynthesis. Sequences similar to the protected region (PUR box) in purF are present in the regulatory regions of purMN. The expression of purR was shown to be autoregulated, probably through blocking of transcription elongation by binding of PurR to the two PUR boxes. So far, six genes/operons have been reported to contain PUR box-like sequences. The purine biosynthetic pathway is controlled by feedback regulation of activity as well as at the level of transcription.[PMID 2404765]

Reactions that convert ADP to ATP are found in multiple pathways, including fueling pathways such as anaerobic respiration, TCA-aerobic respiration, fermentation, and glycolysis.
